Organism: Homo sapiens

Regulation collected from pathway and interaction resources:
1. RARA (Retinoic acid receptor alpha) induces transcription of [this gene product] [ExTRI, HTRI, HTRIdb, DoRothEA confidence D; PMID 12543860, 16740727]
2. RARB (Retinoic acid receptor beta) induces transcription of [this gene product] [HTRI, HTRIdb, DoRothEA confidence D; PMID 12543860]
3. RARG (Retinoic acid receptor gamma) induces transcription of [this gene product] [HTRI, HTRIdb, DoRothEA confidence D; PMID 12543860]

Intercellular roles and location: cell surface, extracellular, peripheral, plasma membrane, receptor, secreted, transmembrane

Target: FOLR2
Identifier: P14207
Protein name: Folate receptor beta